Pathway: lipid IV(A) biosynthesis
Organism: Pseudomonas paraeruginosa (strain DSM 24068 / PA7) (Pseudomonas aeruginosa (strain PA7))

Class: Glycolipid biosynthesis

Sub-pathway: lipid IV(A) from (3R)-3-hydroxytetradecanoyl-[acyl-carrier-protein] and UDP-N-acetyl-alpha-D-glucosamine
Step 1 of 6: Acyl-[acyl-carrier-protein]--UDP-N-acetylglucosamine O-acyltransferase, gene lpxA (PSPA7_1495), UniProt A6V1E4, EC 2.3.1.129
  a (3R)-hydroxyacyl-[ACP] + UDP-N-acetyl-alpha-D-glucosamine = a UDP-3-O-[(3R)-3-hydroxyacyl]-N-acetyl-alpha-D-glucosamine + holo-[ACP] [RHEA:67812]
  Location: Cytoplasm
  Function: Involved in the biosynthesis of lipid A, a phosphorylated glycolipid that anchors the lipopolysaccharide to the outer membrane of the cell.
  Evidence for the pathway: by sequence model
Step 2 of 6: UDP-3-O-acyl-N-acetylglucosamine deacetylase, gene lpxC (PSPA7_4978), UniProt A6VB79, EC 3.5.1.108
  a UDP-3-O-[(3R)-3-hydroxyacyl]-N-acetyl-alpha-D-glucosamine + H2O = a UDP-3-O-[(3R)-3-hydroxyacyl]-alpha-D-glucosamine + acetate [RHEA:67816]
  Cofactors: Zn(2+)
  Function: Catalyzes the hydrolysis of UDP-3-O-myristoyl-N-acetylglucosamine to form UDP-3-O-myristoylglucosamine and acetate, the committed step in lipid A biosynthesis.
  Evidence for the pathway: by sequence model
Step 4 of 6: UDP-2,3-diacylglucosamine hydrolase, gene lpxH (PSPA7_3511), UniProt A6V730, EC 3.6.1.54
  UDP-2-N,3-O-bis[(3R)-3-hydroxytetradecanoyl]-alpha-D-glucosamine + H2O = 2-N,3-O-bis[(3R)-3-hydroxytetradecanoyl]-alpha-D-glucosaminyl 1-phosphate + UMP + 2 H(+) [RHEA:25213]
  Cofactors: Mn(2+)
  Location: Cell inner membrane; Peripheral membrane protein; Cytoplasmic side
  Evidence for the pathway: by sequence model
Step 6 of 6: Tetraacyldisaccharide 4'-kinase, gene lpxK (PSPA7_2180), UniProt A6V3B7, EC 2.7.1.130
  a lipid A disaccharide + ATP = a lipid IVA + ADP + H(+) [RHEA:67840]
  Function: Transfers the gamma-phosphate of ATP to the 4'-position of a tetraacyldisaccharide 1-phosphate intermediate (termed DS-1-P) to form tetraacyldisaccharide 1,4'-bis-phosphate (lipid IVA).
  Evidence for the pathway: by sequence model
